RHEA:51188: superoxide + nitric oxide = peroxynitrite

Participants:
- superoxide: CHEBI:18421; formula O2, charge -1; SMILES [O][O-]
- nitric oxide: CHEBI:16480; formula NO, charge 0; SMILES [N]=O
- peroxynitrite: CHEBI:25941; formula NO3, charge -1; SMILES O=NO[O-]
Reaction SMILES (left to right): [O][O-].[N]=O>>O=NO[O-]
Status: approved, chemically balanced.
Cross-references: Reactome R-HSA-1222407.3; Reactome R-HSA-1497878.3; Reactome R-HSA-3697855.2; Reactome R-HSA-8942052.2

Literature: PMID:7762673, PMID:8396550
